Reaction: NADP+ + L-Arabinose <-> H+ + NADPH + L-Arabinono-1,4-lactone (SABIO-RK)

Azospirillum brasilense: L-arabinose 1-dehydrogenase [NAD(P)+] (EC 1.1.1.376), araA (Q53TZ2). Source: Cloning, expression, and characterization of bacterial L-arabinose 1-dehydrogenase involved in an alternative pathway of L-arabinose metabolism (PMID 16326697).
  - NADP+ + L-Arabinose => L-Arabinono-1,4-lactone + NADPH + H+; rate law Michaelis-Menten; pH 9, 30 °C; concentration(NADP+) 0.001 M, kcat/Km(L-Arabinose) 1.31e+05 ± 5500 M^-1 s^-1, concentration(L-Arabinose) 0.0001 to 0.005 M, Vmax 0.0007483 ± 1.667e-06 katal g^-1, Km(L-Arabinose) 0.000255 ± 1.6e-05 M, kcat 33.33 ± 0.6667 s^-1
  - NADP+ + L-Arabinose => NADPH + H+ + L-Arabinono-1,4-lactone; rate law Michaelis-Menten; recombinant; pH 9, 30 °C; concentration(NADP+) 0.001 M, Km(L-Arabinose) 0.00026 ± 3e-06 M, concentration(L-Arabinose) 0.0001 to 0.001 M, kcat 16.48 ± 0.1833 s^-1, Vmax 0.0005333 ± 1.667e-06 katal g^-1, kcat/Km(L-Arabinose) 6.35e+04 ± 166.7 M^-1 s^-1
  - L-Arabinose + NADP+ => H+ + NADPH + L-Arabinono-1,4-lactone
  - NADP+ + L-Arabinose => L-Arabinono-1,4-lactone + H+ + NADPH; rate law Michaelis-Menten; pH 9, 30 °C; Km(NADP+) 9.5e-06 ± 8.3e-06 M
Trichoderma reesei: D-xylose 1-dehydrogenase (NADP+) (EC 1.1.1.179).
  - NADP+ + L-Arabinose => NADPH + H+ + L-Arabinono-1,4-lactone; rate law Michaelis-Menten; recombinant; pH 8.1, 30 °C; concentration(NADP+) 0.0008 M, Vmax 0.000117 katal g^-1, Km(L-Arabinose) 0.06 M, kcat 5.1 s^-1, Vmax/Km(L-Arabinose) 85 M^-1 s^-1